Thromboxane-A synthase (gene TBXAS1, UniProt Q2KIG5, BMDBP00064)

Organism: Bos taurus
Type: enzyme
EC: 5.3.99.5, 4.2.1.152
General function: Secondary metabolites biosynthesis, transport and catabolism

Reactions
Prostaglandin H2 => Thromboxane A2

Associated metabolites
Heme

Pathways
Arachidonic Acid Metabolism (SMP0087220)